A compound

Reactions
  UDP-glucose + Lipopolysaccharide <=> UDP + this compound (R01995, EC 2.4.1.73)

Name of this compound: alpha-D-Glucosyllipopolysaccharide
KEGG compound C04266
